MNXR162217: Phospholipase D (18:2(9Z,12Z)/18:3(6Z,9Z,12Z)) (phosphatidylethanolamine)

Reaction: 1-9,12-octadecadienoyl-2-6,9,12-octadecatrienoyl-sn-glycerol-3-phosphate (MNXM1093567) + ethanolamine (MNXM218) = Phosphatidylethanolamine(18:2(9Z,12Z)/18:3(6Z,9Z,12Z)) (MNXM1093894) + H2O (WATER)
Not balanced or not checked.

The same reaction in each source database:
- BiGG PLDPE_LNA_GLNA_c (Phospholipase D (18:2(9Z,12Z)/18:3(6Z,9Z,12Z)) (phosphatidylethanolamine)): Ethanolamine + H+ + 1-9,12-octadecadienoyl-2-6,9,12-octadecatrienoyl-sn-glycerol-3-phosphate = H2O H2O + Phosphatidylethanolamine(18:2(9Z,12Z)/18:3(6Z,9Z,12Z))
